Pathway figure: Immune checkpoint blockade: a common denominator approach to cancer therapy
Paper: Immune checkpoint blockade: a common denominator approach to cancer therapy. Suzanne L. Topalian, et al. Cancer Cell. ;27(4):450-461. PMC4400238, F2

Caption: The examples in this figure use the PD-1 ligand, PD-L1 for illustrative purposes although the concept likely applies to multiple checkpoint ligands. Top: Innate immune resistance. In some tumors, constitutive oncogenic signaling, such as through activation of the AKT pathway or gene amplification, can up-regulate PD-L1 expression on tumor cells independently of inflammatory signals in the TME. Bottom: Adaptive immune resistance refers to PD-L1 induction in tumors as an adaptation to sensing of immune attack. In adaptive resistance, PD-L1 is not constitutively expressed but rather, is induced by inflammatory signals such as IFN-g produced by T cells attempting to execute an active anti-tumor response. Expression of PD-L1 in a non-uniform distribution associated with lymphocyte infiltrates suggests adaptive induction in response to immune reactivity within the TME. Adaptive resistance can be generated by cytokine-induced PD-L1 expression on either tumor cells themselves or on leukocytes (macrophages, myeloid suppressor cells, dendritic cells or even lymphocytes) in the TME. Inhibition of tumor specific T cells by PD-L1- (or PD-L2)-expressing leukocytes may involve cross-presentation of tumor antigens such that PD-1-dependent inhibition is in cis. Adaptive resistance may be a common mechanism for the intratumoral expression of multiple immune checkpoint molecules.
